MNXR133863: acetate--CoA ligase

Reaction: diphosphate + 3-Chloropropanoyl-CoA + AMP = compound 0044269 + ATP + CoA
Not balanced or not checked.
Compounds:
- diphosphate (MNXM11; chebi:33019), HO7P2, charge -3, SMILES [H]OP(=O)([O-])OP(=O)([O-])[O-]
- 3-Chloropropanoyl-CoA (MNXM166150; sabiorkM:23476)
- AMP (MNXM728294; chebi:456215), C10H12N5O7P, charge -2, SMILES NC1=NC=NC2=C1N=CN2[C@@H]1O[C@H](COP(=O)([O-])[O-])[C@@H](O)[C@H]1O
- compound 0044269 (MNXM166148; envipathM:650babc9-9d68-4b73-9332-11972ca26f7b/compound/344591e9-2997-406e-acf7-c0d8f422a1ab), C3H4ClO2, charge -1, SMILES O=C([O-])CCCl
- ATP (MNXM3; chebi:30616), C10H12N5O13P3, charge -4, SMILES NC1=NC=NC2=C1N=CN2[C@@H]1O[C@H](COP(=O)([O-])OP(=O)([O-])OP(=O)([O-])[O-])[C@@H](O)[C@H]1O
- CoA (MNXM727276; chebi:57287), C21H32N7O16P3S, charge -4, SMILES CC(C)(COP(=O)([O-])OP(=O)([O-])OC[C@H]1O[C@@H](N2C=NC3=C2N=CN=C3N)[C@H](O)[C@@H]1OP(=O)([O-])[O-])[C@@H](O)C(=O)NCCC(=O)NCCS
EC numbers: 6.2.1.1 (acetate--CoA ligase)

The same reaction in each source database:
- SABIO-RK 9635: ATP + Coenzyme A + 3-Chloropropanoic acid = Diphosphate + AMP + 3-Chloropropanoyl-CoA
